SLC2A8 (Homo sapiens): relations recorded in Recon X
Pathway Commons derived these pairs by rule from the database's reactions. Any PMIDs belong to those reactions, and may not test the pair.

SLC2A8 catalyses a step that follows the step catalysed by AKR1A1 [PMID 1701966, 2182619, 3103217, 3170580, 3399500, 3839598 and 13 more]; AKR1B1 [PMID 1701966, 2182619, 3103217, 3170580, 3399500, 3839598 and 13 more]; AMY1A [PMID 385176, 890964, 1701966, 2182619, 2656669, 3103217 and 26 more]; AMY1B [PMID 385176, 890964, 1701966, 2182619, 2656669, 3103217 and 26 more]; AMY1C [PMID 385176, 890964, 1701966, 2182619, 2656669, 3103217 and 26 more]; AMY2A [PMID 385176, 890964, 1701966, 2182619, 2656669, 3103217 and 26 more]; AMY2B [PMID 385176, 890964, 1701966, 2182619, 2656669, 3103217 and 26 more]; FASN [PMID 1701966, 2182619, 2656669, 3103217, 3109378, 3170580 and 24 more]; GANC [PMID 1701966, 2182619, 2656669, 3103217, 3170580, 3399500 and 25 more]; GBA1 [PMID 1701966, 2182619, 2656669, 3103217, 3170580, 3399500 and 24 more]; LCT [PMID 1701966, 1756912, 1918382, 2182619, 2656669, 3103217 and 53 more]; LYZL1 [PMID 385176, 890964, 1701966, 2182619, 2656669, 3103217 and 26 more]; MGAM [PMID 1560017, 1634504, 1695905, 1701966, 1756912, 1918382 and 53 more]; PGGHG [PMID 1701966, 2182619, 2656669, 3103217, 3170580, 3399500 and 23 more]; PYGB [PMID 1701966, 2182619, 2656669, 3103217, 3170580, 3346228 and 24 more]; PYGL [PMID 1701966, 2182619, 2656669, 3103217, 3170580, 3346228 and 24 more]; PYGM [PMID 1701966, 2182619, 2656669, 3103217, 3170580, 3346228 and 24 more]; SI [PMID 807575, 1560017, 1634504, 1695905, 1701966, 1756912 and 58 more]; SLC2A1 [PMID 1701966, 2182619, 2656669, 3103217, 3170580, 3399500 and 24 more]; SLC3A1 [PMID 1701966, 2182619, 2656669, 3103217, 3170580, 3399500 and 23 more]; SLC3A2 [PMID 1701966, 2182619, 2656669, 3103217, 3170580, 3399500 and 23 more]; SLC5A1 [PMID 1701966, 2182619, 2656669, 3103217, 3170580, 3399500 and 25 more]; SLC5A10 [PMID 1372904, 1415574, 1701966, 2182619, 2656669, 3103217 and 32 more]; SLC5A12 [PMID 1372904, 1415574, 1701966, 2182619, 2656669, 3103217 and 32 more]; SLC5A2 [PMID 1372904, 1415574, 1701966, 2182619, 2656669, 3103217 and 32 more].
SLC2A8 catalyses a step that follows the step catalysed by SLC5A3 [PMID 1372904, 1415574, 1701966, 2182619, 2656669, 3103217 and 32 more]; SLC5A9 [PMID 1372904, 1415574, 1634504, 1695905, 1701966, 2182619 and 36 more]; SLC7A9 [PMID 1701966, 2182619, 2656669, 3103217, 3170580, 3399500 and 23 more]; SORD [PMID 1634504, 1695905, 1701966, 2182619, 3399500, 8419132 and 10 more]; TREH [PMID 1697585, 1701966, 1756912, 1918382, 2182619, 2656669 and 53 more].
SLC2A8 catalyses a step that precedes the step catalysed by ACO1 [PMID 1701966, 2182619, 2656669, 3103217, 3170580, 3399500 and 27 more]; ACO2 [PMID 1701966, 2182619, 2656669, 3103217, 3170580, 3399500 and 27 more]; ACSL1 [PMID 1701966, 2182619, 2656669, 3103217, 3170580, 3399500 and 27 more]; ACSL3 [PMID 1701966, 2182619, 2656669, 3103217, 3170580, 3399500 and 27 more]; ACSL4 [PMID 1701966, 2182619, 2656669, 3103217, 3170580, 3399500 and 27 more]; ACSL5 [PMID 1701966, 2182619, 2656669, 3103217, 3170580, 3399500 and 27 more]; ACSS1 [PMID 1634504, 1695905, 1701966, 2182619, 3399500, 7061426 and 13 more]; ACSS2 [PMID 1634504, 1695905, 1701966, 2182619, 3399500, 7061426 and 13 more]; ACSS3 [PMID 1634504, 1695905, 1701966, 2182619, 3399500, 7061426 and 13 more]; AKR1A1 [PMID 1701966, 2182619, 2656669, 3103217, 3170580, 3399500 and 26 more]; AKR1B1 [PMID 1420136, 1701966, 1756912, 1918382, 2112546, 2182619 and 55 more]; AKR7A2 [PMID 1701966, 2182619, 2656669, 3103217, 3170580, 3399500 and 25 more]; AMY1A [PMID 385176, 890964, 1701966, 2182619, 2656669, 3103217 and 26 more]; AMY1B [PMID 385176, 890964, 1701966, 2182619, 2656669, 3103217 and 26 more]; AMY1C [PMID 385176, 890964, 1701966, 2182619, 2656669, 3103217 and 26 more]; AMY2A [PMID 385176, 890964, 1701966, 2182619, 2656669, 3103217 and 26 more]; AMY2B [PMID 385176, 890964, 1701966, 2182619, 2656669, 3103217 and 26 more]; FASN [PMID 1701966, 2182619, 2656669, 3103217, 3109378, 3170580 and 24 more]; GALK1 [PMID 1701966, 2182619, 3103217, 3170580, 3399500, 3839598 and 13 more]; HK1 [PMID 1634504, 1695905, 1701966, 1756912, 1871135, 1918382 and 59 more]; HK2 [PMID 1634504, 1695905, 1701966, 1756912, 1871135, 1918382 and 57 more]; HK3 [PMID 1634504, 1695905, 1701966, 1756912, 1871135, 1918382 and 57 more]; HKDC1 [PMID 1634504, 1695905, 1701966, 1756912, 1871135, 1918382 and 57 more]; KHK [PMID 1634504, 1695905, 1701966, 2182619, 3399500, 8419132 and 9 more]; LYZL1 [PMID 385176, 890964, 1701966, 2182619, 2656669, 3103217 and 26 more].
SLC2A8 catalyses a step that precedes the step catalysed by SLC27A2 [PMID 1701966, 2182619, 2656669, 3103217, 3170580, 3399500 and 27 more]; SLC2A1 [PMID 1701966, 1756912, 1918382, 2182619, 2656669, 3103217 and 48 more]; SLC5A1 [PMID 1701966, 2182619, 2656669, 3103217, 3170580, 3399500 and 25 more]; SLC5A10 [PMID 1372904, 1415574, 1701966, 2182619, 2656669, 3103217 and 32 more]; SLC5A12 [PMID 1372904, 1415574, 1701966, 2182619, 2656669, 3103217 and 32 more]; SLC5A2 [PMID 1372904, 1415574, 1701966, 2182619, 2656669, 3103217 and 32 more]; SLC5A3 [PMID 1372904, 1415574, 1701966, 2182619, 2656669, 3103217 and 32 more]; SLC5A9 [PMID 1372904, 1415574, 1634504, 1695905, 1701966, 2182619 and 36 more].
SLC2A8 controls transport of the chemical D-fructose [PMID 1634504, 1695905, 1701966, 2182619, 3399500, 8419132 and 9 more]; D-galactopyranose [PMID 1701966, 2182619, 3103217, 3170580, 3399500, 3839598 and 12 more]; D-glucopyranose [PMID 1701966, 2182619, 2656669, 3103217, 3170580, 3399500 and 23 more].